Receptor: CERK1
Organism: Arabidopsis thaliana
Protein name: Chitin elicitor receptor kinase 1

Ligands in cell-cell communication lists:
1. DIR1 (Putative lipid-transfer protein DIR1): listed by PlantPhoneDB; from BIOGRID
2. GRP17 (Tapetal oleosin GRP-17): listed by PlantPhoneDB; from BIOGRID
3. LYM1 (LysM domain-containing GPI-anchored protein 1): listed by PlantPhoneDB; from STRING